Feist2007_EcMetabol_flux1 (BioModels MODEL3023609334): Tyrosine  Tryptophan  and Phenylalanine Metabolism
Organism: Escherichia coli
22 reactions and 24 genes.

reaction | equation | compartment | EC | gene rule | PMID
3 deoxy D arabino heptulosonate 7 phosphate synthetase | D Erythrose 4 phosphate + H2O + Phosphoenolpyruvate → 2 Dehydro 3 deoxy D arabino heptonate 7 phosphate + Phosphate | cytosol | 4.1.2.15 | aroF [b2601] or aroG [b0754] or aroH [b1704] | -
3 dehydroquinate synthase | 2 Dehydro 3 deoxy D arabino heptonate 7 phosphate → 3 Dehydroquinate + Phosphate | cytosol | 4.2.3.4 | aroB [b3389] | -
3 dehydroquinate dehydratase irreversible | 3 Dehydroquinate → 3 Dehydroshikimate + H2O | cytosol | 4.2.1.10 | aroD [b1693] | -
shikimate dehydrogenase | 3 Dehydroshikimate + H + Nicotinamide adenine dinucleotide phosphate reduced ⇌ Nicotinamide adenine dinucleotide phosphate + Shikimate | cytosol | 1.1.1.25 | ydiB [b1692] or aroE [b3281] | -
shikimate kinase | ATP + Shikimate → ADP + H + Shikimate 5 phosphate | cytosol | 2.7.1.71 | aroK [b3390] or aroL [b0388] | -
3 phosphoshikimate 1 carboxyvinyltransferase | Phosphoenolpyruvate + Shikimate 5 phosphate ⇌ 5 O 1 Carboxyvinyl 3 phosphoshikimate + Phosphate | cytosol | 2.5.1.19 | aroA [b0908] | -
chorismate synthase | 5 O 1 Carboxyvinyl 3 phosphoshikimate → chorismate + Phosphate | cytosol | 4.2.3.5 | aroC [b2329] | -
anthranilate synthase | chorismate + L Glutamine → Anthranilate + L Glutamate + H + Pyruvate | cytosol | 4.1.3.27 | trpD [b1263] and trpE [b1264] | -
acetyl CoAanthranilate acetyltransferase | Acetyl CoA + Anthranilate → N Acetylanthranilate + Coenzyme A | cytosol | 2.3.1.118 | nhoA [b1463] | -
anthranilate phosphoribosyltransferase | Anthranilate + 5 Phospho alpha D ribose 1 diphosphate → Diphosphate + N 5 Phospho D ribosyl anthranilate | cytosol | 2.4.2.18 | trpD [b1263] | -
phosphoribosylanthranilate isomerase irreversible | N 5 Phospho D ribosyl anthranilate → 1 2 Carboxyphenylamino 1 deoxy D ribulose 5 phosphate | cytosol | 5.3.1.24 | trpC [b1262] | -
indole 3 glycerol phosphate synthase | 1 2 Carboxyphenylamino 1 deoxy D ribulose 5 phosphate + H → C 3 Indolyl glycerol 3 phosphate + CO2 + H2O | cytosol | 4.1.1.48 | trpC [b1262] | -
tryptophan synthase indoleglycerol phosphate | C 3 Indolyl glycerol 3 phosphate + L Serine → Glyceraldehyde 3 phosphate + H2O + L Tryptophan | cytosol | 4.2.1.20 | trpA [b1260] and trpB [b1261] | -
Tryptophanase L tryptophan | H2O + L Tryptophan ⇌ Indole + Ammonium + Pyruvate | cytosol | 4.1.99.1 | tnaA [b3708] | -
tryptophan synthase indole | Indole + L Serine → H2O + L Tryptophan | cytosol | 4.2.1.20 | trpA [b1260] and trpB [b1261] | -
tryptophan synthase indoleglycerol phosphate | C 3 Indolyl glycerol 3 phosphate → Glyceraldehyde 3 phosphate + Indole | cytosol | 4.2.1.20 | trpA [b1260] and trpB [b1261] | -
phenylalanine transaminase | 2 Oxoglutarate + L Phenylalanine ⇌ L Glutamate + Phenylpyruvate | cytosol | 2.6.1.58 | ilvE [b3770] or aspC [b0928] or tyrB [b4054] | -
tyrosine transaminase | 2 Oxoglutarate + L Tyrosine ⇌ 3 4 Hydroxyphenyl pyruvate + L Glutamate | cytosol | 2.6.1.5 | tyrB [b4054] or aspC [b0928] | -
chorismate mutase | chorismate → Prephenate | cytosol | 5.4.99.5 | pheA [b2599] or tyrA [b2600] | -
prephenate dehydrogenase | Nicotinamide adenine dinucleotide + Prephenate → 3 4 Hydroxyphenyl pyruvate + CO2 + Nicotinamide adenine dinucleotide reduced | cytosol | 1.3.1.12 | tyrA [b2600] | -
prephenate dehydratase | H + Prephenate → CO2 + H2O + Phenylpyruvate | cytosol | 4.2.1.51 | pheA [b2599] | -
phospho L tyrosine phosphatase periplasmic | H2O + Phosphotyrosine → Phosphate + L Tyrosine | periplasm | - | aphA [b4055] | -